Ortholog: uncharacterized protein involved in response to NO
KEGG ortholog K07234

[Functional classification]
* KEGG Orthology (KO) > Not Included in Pathway or Brite > Unclassified: signaling and cellular processes > Others

[Genes in model organisms]
* Pseudomonas aeruginosa PAO1: PA2662

[Cross-references]
* COG: COG3213
